DPH2: pathway-derived functional interactions
Reactome functional interaction network. Organism: Homo sapiens.

- DPH2 acts on [catalysis] EEF2.
- DPH2 is acted on by [activation] DNAJC24.
- DPH2 is functionally linked, without direction, to [same complex] DPH1, DPH3.